Magoh: innate immunity interactions
Curated in InnateDB. Organism: Mus musculus.

Eed interacts with Magoh (physical association). coimmunoprecipitation, stem cell, embryo, PMID 24457600; affinity chromatography technology, PMID 24457600